CD163 (Homo sapiens): relations recorded in Comparative Toxicogenomics Database
Gene-to-gene relations here were derived automatically, often by joining two papers through a shared chemical. They need not mean that one gene acts on the other.

CD163 has its expression controlled by INS [PMID 28628672]; PPARA [PMID 19710929].
CD163 is affected by 3-isobutyl-1-methyl-7H-xanthine [PMID 28628672]; 4,4'-sulfonyldiphenol [PMID 31601247]; Bardoxolone methyl [PMID 26918785]; Monobutylphthalate [PMID 30398665]; N(alpha)-methyl-L-tryptophan [PMID 31054353]; arsenite(3-) [PMID 23974009]; benzo[a]pyrene [PMID 19770486, 20064835, 22228805, 27901495]; bisphenol A [PMID 28628672, 30398665]; bisphenol F [PMID 28628672]; calcitriol [PMID 26485663]; choline [PMID 17616785]; cyclosporin A [PMID 27989131]; dexamethasone [PMID 28628672]; disulfiram [PMID 32712770]; indometacin [PMID 28628672]; lipopolysaccharide [PMID 26918785]; medroxyprogesterone acetate [PMID 20843944]; mono(2-ethylhexyl) phthalate [PMID 30398665]; monobenzyl phthalate [PMID 30398665]; nickel atom [PMID 24768652, 25583101]; nitrogen oxide [PMID 34941772]; ozone [PMID 17095637, 23033980]; perfluorooctane-1-sulfonic acid [PMID 32790152]; perfluorooctanoic acid [PMID 32790152]; pirinixic acid [PMID 19710929].
CD163 is affected by sodium arsenite [PMID 29301061]; sodium dichromate [PMID 17685462]; valproic acid [PMID 29154799]; valsartan [PMID 22768174]; zinc sulfate [PMID 32712770]; ziram [PMID 32712770].